Target: ACE2
Organism: Homo sapiens
Identifier: Q9BYF1
Protein name: Angiotensin-converting enzyme 2

Regulation collected from pathway and interaction resources:
- CSNK2A1 (Casein kinase II subunit alpha) acts on ACE2 [PhosphoSite; PMID 20484496]
- HNF1B (Hepatocyte nuclear factor 1-beta) acts on ACE2 [SPIKE; PMID 16297991]
- TNFRSF11A (Tumor necrosis factor receptor superfamily member 11A) acts on ACE2 [Cellinker; PMID 32589946]
- TNFRSF11B (Tumor necrosis factor receptor superfamily member 11B) acts on ACE2 [Cellinker; PMID 32589946]
- Signalling regulators without a cited paper, each inhibits ACE2: ADAM17 [Wang]
- HIF1A (Hypoxia-inducible factor 1-alpha) represses transcription of ACE2 [ExTRI, GEREDB, Pavlidis2021, TRRUST, DoRothEA confidence D; PMID 19592460]
- HNF1A (Hepatocyte nuclear factor 1-alpha) induces transcription of ACE2 [ExTRI, NTNU.Curated; PMID 24100303]
- hsa-miR-1246 targets the mRNA of ACE2 [miRTarBase; PMID 36851710]
- hsa-miR-200c targets the mRNA of ACE2 [miRTarBase; PMID 32891636]
- Phosphorylation at Ser787 by CSNK2A1 [PhosphoSite]
- Binding partners, no direction known: ACE2 [BioGRID, HINT, IntAct; PMID 16166518, 33481336, 34012108, 34927585, 35790190, 36068861, 36317551, 36640338, 37000485, 38279913, 38771062, 39146425, 39298475, 39387708, 888800000035, 888800000125, 888800000479, 888800000611, 888800000619, 888800000620, 888800000995, 888800001009, 19901337, 22291007, 32132184, 32225175, 33262453, 33524990, 33737693, 34139177, 34404805, 34433803, 34845451, 34855508, 35093192, 35343765, 35641567, 36198317, 36256797, 36384914, 36519268, 37433017, 37578233, 37684251, 38085789, 888800000006, 888800001019, 32678978]; CALM3 [HINT, SPIKE; PMID 18070603, 19164471]; HSPA5 [BioGRID, HINT, IntAct; PMID 34615619, 33965375]; NHERF1 [HINT, IntAct; PMID 34189428, 34835087, 888800000366]; NTS [HPRD, IntAct; PMID 11815627, 10969042]; PDZK1 [HINT, IntAct; PMID 33436498, 34189428, 34835087, 888800000366]; SHANK1 [HINT, IntAct; PMID 33436498, 34835087, 888800000366]; SLC6A20 [BioGRID, HINT; PMID 39159813, 36384914, 37684251, 888800000967]; SNX27 [HINT, IntAct; PMID 34835087, 35022217, 888800000366, 33436498]; TMPRSS2 [BioGRID, HINT; PMID 35240221, 21068237]

Intercellular roles and location: adhesion, cell adhesion, cell surface, extracellular, intracellular, ligand, plasma membrane, plasma membrane transmembrane, receptor, secreted, transmembrane, transmembrane predicted